4-tolyl isocyanate
Mus musculus, Comparative Toxicogenomics Database, MeSH C025637

4-tolyl isocyanate results in increased expression of mRNA:
- Il10, Il13, Il4 (PMID 15664275)

4-tolyl isocyanate results in increased expression of protein:
- Il2, Il4, Il4ra (PMID 22381623)
